insrb (ZFIN:ZDB-GENE-020503-4)
GO-CAM causal activity model. Organism: Danio rerio.

Annotated activities:
- insrb acts causally upstream of or within developmental growth [mutant phenotype: PMID 18687786]
- insrb acts causally upstream of or within chordate embryonic development [mutant phenotype: PMID 18687786]